Organism: Saccharomyces cerevisiae S288C
Assembly: Heterotrimer

Components:
RAD17 (DNA damage checkpoint control protein RAD17, UniProt P48581), 1 copy
MEC3 (DNA damage checkpoint control protein MEC3, UniProt Q02574), 1 copy
DDC1 (DNA damage checkpoint protein 1, UniProt Q08949), 1 copy

Evidence: biological system reconstruction evidence based on inference from background scientific knowledge used in manual assertion (ECO:0005547)
References: PMID 17495536

Complex: Rad17-Mec3-Ddc1 checkpoint clamp complex
Complex Portal accession: CPX-1806
Also called: Checkpoint clamp complex; Rad17-Mec3-Ddc1 complex; 9-1-1 complex; Rad17/3/1

Enables the DNA repair pathways to restore the integrity of the DNA prior to DNA synthesis or separation of the replicated chromosomes. Associates with sites of DNA damage and modulates the MEC1 signaling pathway and the activation of RAD53 in response to DNA damage at phase G1. Loads onto DNA in an ATP-dependent manner through its interaction with the RAD24-RFC checkpoint clamp loader complex (CPX-1807). The comples is reported as showing no detectable exonuclease activity. The complex also physically regulates DNA polymerase zeta-dependent mutagenesis by controlling the access of polymerase zeta to damaged DNA.

Gene Ontology: checkpoint clamp complex (GO:0030896); nucleus (GO:0005634); damaged DNA binding (GO:0003684); DNA damage checkpoint (GO:0000077)